# butane monooxygenase reductase
KEGG ortholog K21320
Symbol: bmoC

## Reactions catalysed
  Butane + NADH + H+ + Oxygen <=> 1-Butanol + NAD+ + H2O (R11448)

## Pathways
  Butanoate metabolism (map00650)
  Metabolic pathways (map01100)
  Microbial metabolism in diverse environments (map01120)
  Degradation of aromatic compounds (map01220)

## Cross-references
  COG: COG0633 COG1018

## References
  Sluis MK et al. Molecular analysis of the soluble butane monooxygenase from 'Pseudomonas butanovora'. Microbiology 148:3617-29 (2002) doi:10.1099/00221287-148-11-3617
